Transport systems of one family in the Transporter Classification Database (Putative transport proteins).

UP of 218 aas and 4 TMSs with a XrtN domain
Example: UP of Candidatus Lokiarchaeota archaeon CR_4
Protein: OLS15957 - OLS15957.1 hypothetical protein RBG13Loki_0408 - Candidatus Lokiarchaeota archaeon CR_4 - 4 TMS

Uncharacterized protein of 181 aas and 4 TMSs
Example: UP of Candidatus Lokiarchaeota archaeon (sediment metagenome)
Protein: TFG20906.1 - hypothetical protein EU530_01775 - Candidatus Lokiarchaeota archaeon - 4 TMS

Uncharacterized protein of 167 aas and 4 TMSs
Example: UP of Methanomassiliicoccales archaeon PtaU1.Bin030 (bioreactor metagenome)
Protein: OPY27055.1 - hypothetical protein A4E31_01292 - Methanomassiliicoccales archaeon PtaU1.Bin030 - 4 TMS

Uncharacterized protein of 171 aas and 4 TMSs.
Example: UP of Methanomassiliicoccus luminyensis
Protein: WP_019176746.1 - hypothetical protein - Methanomassiliicoccus luminyensis - 4 TMS

Uncharacterized protein of 378 aas and 8 TMSs in a 4 + 4 TS arrangement.
Example: UP of Methanomassiliicoccus sp. (marine sediment metagenome)
Protein: TFG54970.1 - hypothetical protein E4H30_08120 - Methanomassiliicoccus sp. - 8 TMS

Uncharacterized protein of 166 aas and 4 TMSs.
Example: UP of Candidatus Methanomassiliicoccus intestinalis (human gut metagenome)
Protein: TQS82833.1 - hypothetical protein A3207_02480 - Candidatus Methanomassiliicoccus intestinalis - 4 TMS

Uncharacterized protein of 243 aas and 4 N-terminal TMSs with a C-terminal hydrophilic extension of about 100 aas.
Example: UP of Euryarchaeota archaeon (subsurface metagenome)
Protein: OGS55983.1 - hypothetical protein A3K60_06565 - Euryarchaeota archaeon RBG_19FT_COMBO_56_21 - 4 TMS

Uncharacterized protein of 157 aas and 4 TMSs
Example: UP of Thermoplasmata archaeon
Protein: PNX46410.1 - hypothetical protein BV459_06430 - Thermoplasmata archaeon M11B2D - 4 TMS

Uncharacterized protein of152 aas and 4 TMSs
Example: UP of an unidentified uncultured organism
Protein: AGF93033.1 - membrane protein - uncultured organism - 4 TMS

Uncharacterized protein of 200 aas and 4 TMSs in a 1 + 2 + 1 TMS arrangement.
Example: UP of Methanomassiliicoccales archaeon Mx-02 (human gut metagenome)
Protein: TQS76861.1 - hypothetical protein A3204_05585 - Methanomassiliicoccales archaeon Mx-02 - 4 TMS

Uncharacterized protein of 313 aas with 5 TMSs in a 3 + 1 TMS arrangement with a 100 aa hydrophilic extention.
Example: UP of Candidatus Lokiarchaeota archaeon (sediment metagenome)
Protein: TFG01365.1 - hypothetical protein EU539_14135 - Candidatus Lokiarchaeota archaeon - 5 TMS

Uncharacterized protein of 185 aas and 4 TMSs.
Example: UP of Methanomassiliicoccales archaeon Mx-06 (human gut metagenome)
Protein: TQS85222.1 - hypothetical protein A3208_04585 - Methanomassiliicoccales archaeon Mx-06 - 4 TMS

This is The Uncharacterized Archaeal 4 TMS Protein (UA4P) Family (TC 9.B.344).